Complex: MAML3-RBP-Jkappa-Notch4 complex
Species: Mammalia
Database: CORUM
Functions: regulation of RNA biosynthetic process; regulation of transcription, DNA-templated; DNA binding; Notch signaling pathway; nucleus
Purification: coimmunoprecipitation
Reference: PMID 12370315

Subunits (3):
- NOTCH4: Neurogenic locus notch homolog protein 4
- MAML3: Mastermind-like protein 3 
- Rbpj: Recombining binding protein suppressor of hairless
